Relations of Homo sapiens MAP4K3-DT in Comparative Toxicogenomics Database, through Pathway Commons

MAP4K3-DT is affected by N,N-diethyl-m-toluamide [PMID 28991164]; aristolochic acid A [PMID 33212167]; bisphenol A [PMID 31601247]; bisphenol F [PMID 31601247]; fipronil [PMID 28991164]; fulvestrant [PMID 31601247]; silicon dioxide [PMID 34973136]; sodium dodecyl sulfate [PMID 31734321]; sunitinib [PMID 31533062].